# 1-O-alkyl-2-acyl-sn-glycero-3-phosphate

SwissLipids class SLM:000000580.
Abbreviation: PA(O-)
Synonyms: Phosphatidate (O-)
Parent class: 1-O-alkyl-2-acyl-glycero-3-phosphate
Formula: C4H5O7PR2
SMILES: [O-]P([O-])(=O)OC[C@@H](CO[*])OC([*])=O
ChEBI: CHEBI:73332
Lipid structures in the class: 1513